plk2b (ZFIN:ZDB-GENE-070720-17)
GO-CAM causal activity model. Organism: Danio rerio.

Annotated activities:
- plk2b acts causally upstream of or within sprouting angiogenesis [mutant phenotype: PMID 26004360]